Arbutamine Action Pathway
Source: PathBank, through Pathway Commons. Organism: Homo sapiens.
Genes (45): ABCC8, ABCC9, ALG10B, ATP1A1, ATP1A2, ATP1A3, ATP1A4, ATP1B1, ATP1B2, ATP1B3, CACNA1C, CACNA1G, CACNA1H, CACNA2D2, CACNB1, DLG1, FXYD2, HCN4, KCNA5, KCND3, KCNE1, KCNE2, KCNH2, KCNIP2, KCNJ11, KCNJ2, KCNJ3, KCNJ4, KCNJ5, KCNJ8, KCNK1, KCNQ1, RYR2, SCN5A, SCNN1A, SCNN1B, SCNN1D, SCNN1G, SLC8A1, SNTA1, SNTB1, SNTB2, TPM1, TPM2, TRPV5
Small molecules (3): calcium(2+); potassium(1+); sodium(1+)
Pathway Commons derived these pairs by rule from the database's reactions. Any PMIDs belong to those reactions, and may not test the pair.

Network:
- Each of ABCC8, ABCC9, KCNA5, KCND3, KCNE1, KCNE2, KCNH2, KCNIP2, KCNJ11, KCNJ2, KCNJ3, KCNJ4, KCNJ5, KCNJ8, KCNK1, KCNQ1 catalyses a step that precedes the step catalysed by ATP1A1, ATP1A2, ATP1A3, ATP1A4, ATP1B1, ATP1B2, ATP1B3, FXYD2 [PMID 2430951, 2477373, 2559024, 2838329, 8798450, 8918259 and 64 more]; HCN4.
- Each of ALG10B, SNTA1, SNTB1, SNTB2 catalyses a step that precedes the step catalysed by ATP1A1, ATP1A2, ATP1A3, ATP1A4, ATP1B1, ATP1B2, ATP1B3, FXYD2, HCN4.
- Each of ATP1A1, ATP1A2, ATP1A3, ATP1A4, ATP1B1, ATP1B2, ATP1B3, FXYD2 catalyses a step that precedes the step catalysed by ABCC8, ABCC9, KCNA5, KCND3, KCNE1, KCNE2, KCNH2, KCNIP2, KCNJ11, KCNJ2, KCNJ3, KCNJ4, KCNJ5, KCNJ8, KCNK1, KCNQ1 [PMID 2430951, 2477373, 2559024, 2838329, 8798450, 8918259 and 64 more]; ALG10B, SNTA1, SNTB1, SNTB2; DLG1, SCN5A, SCNN1A, SCNN1B, SCNN1D, SCNN1G [PMID 1309946, 1325650, 2430951, 2477373, 2559024, 2838329 and 51 more]; SLC8A1 [PMID 1374913, 2430951, 2477373, 2559024, 2838329, 8021246 and 12 more].
- Each of CACNA1C, CACNA2D2, CACNB1, TRPV5 catalyses a step that precedes the step catalysed by RYR2; SLC8A1 [PMID 1309948, 1374913, 2457808, 2844759, 5961668, 6218823 and 54 more].
- Each of CACNA1G, CACNA1H catalyses a step that precedes the step catalysed by RYR2, SLC8A1.
- Each of DLG1, SCN5A, SCNN1A, SCNN1B, SCNN1D, SCNN1G catalyses a step that precedes the step catalysed by ATP1A1, ATP1A2, ATP1A3, ATP1A4, ATP1B1, ATP1B2, ATP1B3, FXYD2 [PMID 1309946, 1325650, 2430951, 2477373, 2559024, 2838329 and 51 more]; HCN4.
- HCN4 catalyses a step that precedes the step catalysed by ABCC8, ALG10B, DLG1, KCNA5, KCND3, KCNE1, KCNE2, KCNH2, KCNIP2, KCNJ2, KCNJ3, KCNJ4, KCNJ5, KCNJ8, KCNK1, KCNQ1, SCN5A, SCNN1A, SCNN1B, SCNN1D, SCNN1G, SLC8A1, SNTA1, SNTB1, SNTB2; ABCC9, KCNJ11 [PMID 9023774, 9230439, 9452476, 9831708, 10025409, 10219239 and 55 more].
- SLC8A1 catalyses a step that precedes the step catalysed by ATP1A1, ATP1A2, ATP1A3, ATP1A4, ATP1B1, ATP1B2, ATP1B3, FXYD2 [PMID 1374913, 2430951, 2477373, 2559024, 2838329, 8021246 and 12 more]; CACNA1C, CACNA2D2, CACNB1, TRPV5 [PMID 1309948, 1374913, 2457808, 2844759, 5961668, 6218823 and 54 more]; CACNA1G, CACNA1H, HCN4.
- Each of ABCC8, ABCC9, KCNA5, KCND3, KCNE1, KCNE2, KCNH2, KCNIP2, KCNJ11, KCNJ2, KCNJ3, KCNJ4, KCNJ5, KCNJ8, KCNK1, KCNQ1 controls transport of the chemical potassium(1+) [PMID 9023774, 9230439, 9452476, 9831708, 10025409, 10219239 and 51 more].
- Each of ALG10B, DLG1 controls transport of the chemical potassium(1+).
- Each of ATP1A1, ATP1A2, ATP1A3, ATP1A4, ATP1B1, ATP1B2, ATP1B3 controls transport of the chemical sodium(1+) [PMID 2430951, 2477373, 2559024, 2838329, 8798450, 8918259 and 7 more]; potassium(1+) [PMID 2430951, 2477373, 2559024, 2838329, 8798450, 8833915 and 10 more].
- Each of CACNA1C, CACNA2D2 controls transport of the chemical calcium(2+) [PMID 1309948, 2457808, 2844759, 5961668, 6218823, 7641683 and 63 more].
- Each of CACNA1G, CACNA1H controls transport of the chemical calcium(2+).
- Each of CACNB1, TRPV5 controls transport of the chemical calcium(2+) [PMID 1309948, 2457808, 2844759, 5961668, 6218823, 8107964 and 49 more].
- FXYD2 controls transport of the chemical potassium(1+), sodium(1+) [PMID 2430951, 2477373, 2559024, 2838329, 8798450, 8918259 and 7 more].
- HCN4 controls transport of the chemical sodium(1+); potassium(1+) [PMID 9023774, 9230439, 9452476, 9831708, 10025409, 10219239 and 51 more].
- RYR2 controls transport of the chemical calcium(2+) [PMID 2298749, 2321095, 2536303, 7588753, 8809036, 9395096 and 10 more].
- Each of SCN5A, SCNN1A, SCNN1B, SCNN1D, SCNN1G controls transport of the chemical sodium(1+) [PMID 1309946, 1325650, 7720699, 8626462, 8987816, 9037075 and 38 more].
- SLC8A1 controls transport of the chemical calcium(2+), sodium(1+) [PMID 1374913, 8021246, 12406570, 20298697, 26421717].
- Each of SNTA1, SNTB1, SNTB2 controls transport of the chemical sodium(1+).
- Found in complexes with one another: ATP1A1, ATP1A2, ATP1A3, ATP1A4, ATP1B1, ATP1B2, ATP1B3, FXYD2 [PMID 14681455, 18075585, 19542013, 21228272, 25772291, 35803952 and 1 more].
- Found in complexes with one another: ABCC8, ABCC9, KCNJ11, KCNJ8 [PMID 9182806, 9382894, 9488482, 9831708, 10194514, 14681455 and 6 more].
- Found in complexes with one another: SCN5A, SNTA1, SNTB1, SNTB2 [PMID 14681455, 19899002, 29068540].
- Found in complexes with one another: ALG10B, KCNE2, KCNH2 [PMID 10219239, 14681455].
- Found in complexes with one another: CACNA1C, CACNA2D2, CACNB1.
- Found in complexes with one another: CACNA1G, CACNA1H.
- Found in complexes with one another: DLG1, KCNA5.
- Found in complexes with one another: KCND3, KCNIP2.
- Found in complexes with one another: KCNE1, KCNQ1 [PMID 12623297, 14681455, 20974964, 25037568].
- Found in complexes with one another: KCNJ2, KCNJ4.
- Found in complexes with one another: KCNJ3, KCNJ5 [PMID 9478984, 9765280, 14681455].
- Found in complexes with one another: TPM1, TPM2.